Ortholog: Eph receptor A4
KEGG ortholog K05105
Symbol: EPHA4, SEK, TYRO1
EC: 2.7.10.1

Pathways
  Axon guidance (map04360)

Functional classification
  KEGG Orthology (KO) > Brite Hierarchies > Protein families: metabolism > Protein kinases
  Enzymes > 2. Transferases > 2.7  Transferring phosphorus-containing groups > 2.7.10  Protein-tyrosine kinases > 2.7.10.1  receptor protein-tyrosine kinase
  Protein kinases > Receptor tyrosine kinases (RTK) > EPH family [OT]

Genes in model organisms
  Homo sapiens (human): EPHA4
  Mus musculus (house mouse): Epha4
  Rattus norvegicus (rat): Epha4
  Danio rerio (zebrafish): ek1, epha4l, epha4b, epha4a

Cross-references
  GO: 0005003

References
  Fox GM et al. cDNA cloning and tissue distribution of five human EPH-like receptor protein-tyrosine kinases. Oncogene 10:897-905 (1995) PMID:7898931
  Pitulescu ME and Adams RH. Eph/ephrin molecules--a hub for signaling and endocytosis. Genes Dev 24:2480-92 (2010) doi:10.1101/gad.1973910
